Drug: Follitropin alfa (genetical recombination) (JAN)
KEGG drug D04429
Also called: Follitropin alfa; Gonale-F (TN)

[Properties]
  Formula: C437H682N122O134S13
  Exact mass: 10198.6672
  Mol weight: 10205.70

[Efficacy]
  Ovulation inducing agent, Follicle stimulating hormone receptor agonist

[Targets]
  FSHR

[Pathways of the targets]
  Neuroactive ligand-receptor interaction (hsa04080)
  Ovarian steroidogenesis (hsa04913)

[Interactions]
  Drug interaction

[Classification]
  Anatomical Therapeutic Chemical (ATC) classification > G GENITO URINARY SYSTEM AND SEX HORMONES > G03 SEX HORMONES AND MODULATORS OF THE GENITAL SYSTEM > G03G GONADOTROPINS AND OTHER OVULATION STIMULANTS > G03GA Gonadotropins > G03GA05 Follitropin alfa
  USP drug classification > Hormonal Agents, Stimulant/Replacement/Modifying (Pituitary) > Follitropin Alfa
  USP drug classification > Infertility Agents > Follitropin Alfa
  Therapeutic category of drugs in Japan > 2  Agents affecting individual organs > 24  Hormones > 241  Pituitary hormone preparations > 2413  Gonadotropic hormones
  Target-based classification of drugs > G Protein-coupled receptors > Rhodopsin family > Follicle stimulating hormone > FSHR
  New drug approvals in Europe [br08329.html] > European public assessment reports (EPAR) authorised medicine
  New drug approvals in Japan [br08318.html] > Drugs with new active ingredients

[Comment]
  Componet of Follitropin alfa/beta
  Therapeutic category: 2413
  ATC code: G03GA05
  Product: D04429<JP/US>

[Cross-references]
  CAS: 56832-30-5
  PubChem: 17398105
